Tricarboxylic acid cycle in Chloroflexus aurantiacus (strain ATCC 29366 / DSM 635 / J-10-fl)

Class: Carbohydrate metabolism

Sub-pathway: succinate from succinyl-CoA (ligase route)
Step 1 of 1: Succinate--CoA ligase [ADP-forming] subunit beta, gene sucC (Caur_1121), UniProt A9WJ74, EC 6.2.1.5
  succinyl-CoA + ADP + phosphate => succinate + ATP + CoA [RHEA:17661]
  succinyl-CoA + GDP + phosphate => GTP + succinate + CoA [RHEA:22120]
  Cofactors: Mg(2+)
  Evidence for the pathway: by sequence model
